Gibberellin 1 (cpd00640) in ModelSEED biochemistry

formula C19H23O6, charge -1, mass 347.0; SMILES C=C1C[C@]23C[C@@]1(O)CC[C@H]2[C@@]12CC[C@H](O)[C@](C)(C(=O)O1)[C@H]2[C@@H]3C(=O)[O-]; InChIKey JLJLRLWOEMWYQK-SNTJWBGVSA-M

Synonyms: GA1; Gibberellin A1; gibberellin A1

KEGG C00859; MetaCyc CPD1F-139

Formed in:
- O2 + 2-Oxoglutarate + Gibberellin 20 => CO2 + Succinate + Gibberellin 1 (rxn02158, EC  1.14.11.15, 1.14.11.15)
- Gibberellin A4 <=> Gibberellin 1 (rxn04470)
- NADPH + O2 + H+ + Gibberellin A4 => H2O + NADP + Gibberellin 1 (rxn26512, EC 1.14.11.-)
- O2 + Gibberellin A4 + Reduced flavin <=> H2O + H+ + Gibberellin 1 + Flavin (rxn42698)
Consumed in:
- O2 + 2-Oxoglutarate + Gibberellin 1 => CO2 + Succinate + Gibberellin A8 (rxn02157, EC  1.14.11.13, 1.14.11.13)
- UDP-glucose + Gibberellin 1 <=> UDP + 3 H+ + Gibberellin 2-O-beta-D-glucoside (rxn11572, EC 2.4.1.176)